Organism: Buchnera aphidicola subsp. Schizaphis graminum (strain Sg)

Sub-pathway: N-acetyl-alpha-D-glucosamine 1-phosphate from alpha-D-glucosamine 6-phosphate (route II)
Step 2 of 2: Bifunctional protein GlmU, gene glmU (BUsg_028), UniProt Q8KA74, EC 2.7.7.23, 2.3.1.157
  alpha-D-glucosamine 1-phosphate + acetyl-CoA = N-acetyl-alpha-D-glucosamine 1-phosphate + CoA + H(+) [RHEA:13725]
  N-acetyl-alpha-D-glucosamine 1-phosphate + UTP + H(+) = UDP-N-acetyl-alpha-D-glucosamine + diphosphate [RHEA:13509]
  Cofactors: Mg(2+)
  Location: Cytoplasm
  Function: Catalyzes the last two sequential reactions in the de novo biosynthetic pathway for UDP-N-acetylglucosamine (UDP-GlcNAc). The C-terminal domain catalyzes the transfer of acetyl group from acetyl coenzyme A to glucosamine-1-phosphate (GlcN-1-P) to produce N-acetylglucosamine-1-phosphate (GlcNAc-1-P), which is converted into UDP-GlcNAc by the transfer of uridine 5-monophosphate (from uridine 5-triphosphate), a reaction catalyzed by the N-terminal domain.
  Evidence for the pathway: by sequence model

Sub-pathway: UDP-N-acetyl-alpha-D-glucosamine from N-acetyl-alpha-D-glucosamine 1-phosphate
Step 1 of 1: Bifunctional protein GlmU, gene glmU (BUsg_028), UniProt Q8KA74, EC 2.7.7.23, 2.3.1.157
  alpha-D-glucosamine 1-phosphate + acetyl-CoA = N-acetyl-alpha-D-glucosamine 1-phosphate + CoA + H(+) [RHEA:13725]
  N-acetyl-alpha-D-glucosamine 1-phosphate + UTP + H(+) = UDP-N-acetyl-alpha-D-glucosamine + diphosphate [RHEA:13509]
  Cofactors: Mg(2+)
  Location: Cytoplasm
  Function: Catalyzes the last two sequential reactions in the de novo biosynthetic pathway for UDP-N-acetylglucosamine (UDP-GlcNAc). The C-terminal domain catalyzes the transfer of acetyl group from acetyl coenzyme A to glucosamine-1-phosphate (GlcN-1-P) to produce N-acetylglucosamine-1-phosphate (GlcNAc-1-P), which is converted into UDP-GlcNAc by the transfer of uridine 5-monophosphate (from uridine 5-triphosphate), a reaction catalyzed by the N-terminal domain.
  Evidence for the pathway: by sequence model

Pathway: UDP-N-acetyl-alpha-D-glucosamine biosynthesis (nucleotide-sugar biosynthesis) in Buchnera aphidicola subsp. Schizaphis graminum (strain Sg).
